1-Palmitoylglycerol 3-phosphate
KEGG compound C04036
Also called: 1-Hexadecanoyl-sn-glycero-3-phosphate

## Properties
Formula: C19H39O7P
Exact mass: 410.2433
Mol weight: 410.48

## Reactions
1-Palmitoylglycerol 3-phosphate + NADP+ <=> Palmitoylglycerone phosphate + NADPH + H+ (R03357, EC 1.1.1.101)

## Classification
Lipids > GP  Glycerophospholipids > GP10 Glycerophosphates > GP1005 Monoacylglycerophosphates

## Cross-references
PubChem: 6739
LIPIDMAPS: LMGP10050006 LMGP10050041
NIKKAJI: J225.505G
